lipoate biosynthesis and incorporation I (MetaCyc pathway)

4 reactions in ModelSEED biochemistry, ordered through shared intermediates.

1. Octanoyl-ACP + Lipoyl-Protein <=> ACP + Octanoylated-domains
  LipB, rxn26482; EC 2.3.1.181
2. 2 S-Adenosyl-L-methionine + 2 H2S + Octanoylated-domains <=> 2 L-Methionine + 2 H+ + 2 5'-Deoxyadenosine + Lipoyl-Protein-N6-lipoyllysine
  LS, rxn26483; EC 2.8.1.8
3. Octanoyl-ACP + BCCP-monomers <=> H+ + ACP + Octanoylated-domains
  unnamed reaction, rxn43400; EC 2.3.1.181
4. 2 S-Adenosyl-L-methionine + 7 H+ + Octanoylated-domains + 2 Reduced-ferredoxins + Fe4S4-Cluster-Protein <=> 2 L-Methionine + 2 H2S + 2 5'-Deoxyadenosine + 4 Fe+2 + Dihydro-Lipoyl-Proteins + 2 Oxidized-ferredoxins + Iron-Sulfur-Cluster-Scaffold-Proteins
  unnamed reaction, rxn42083

Classes: Lipoate Biosynthesis; Cofactor, Prosthetic Group, Electron Carrier, and Vitamin Biosynthesis